Reaction: S-adenosyl-L-homocysteine + tRNA containing N1-methyladenine = S-adenosyl-L-methionine + tRNA-Holder
Not balanced or not checked.
Compounds:
- S-adenosyl-L-homocysteine (MNXM1102167; chebi:57856), C14H20N6O5S, charge 0, SMILES NC1=NC=NC2=C1N=CN2[C@@H]1O[C@H](CSCC[C@H]([NH3+])C(=O)[O-])[C@@H](O)[C@H]1O
- tRNA containing N1-methyladenine (MNXM9187; keggC:C04156), C21H32N5O19P3*2, charge 0, SMILES [*][C@@H]1O[C@H](COP(=O)(O)O[C@H]2[C@@H](O)[C@H](N3C=NC4=C3N=CN(C)C4=N)O[C@@H]2COP(=O)(O)O[C@H]2[C@@H](O)[C@H]([*])O[C@@H]2COP(=O)(O)O)[C@@H](O)[C@H]1O
- S-adenosyl-L-methionine (MNXM1363767; chebi:59789), C15H23N6O5S, charge 1, SMILES C[S+](CC[C@H]([NH3+])C(=O)[O-])C[C@H]1O[C@@H](N2C=NC3=C2N=CN=C3N)[C@H](O)[C@@H]1O
- tRNA-Holder (MNXM722275; seedM:cpd28567), C15H21O19P3*5, charge -3, SMILES [*]O[C@H]1[C@@H](O)[C@H]([*])O[C@@H]1COP(=O)([O-])O[C@H]1[C@@H](O)[C@H]([*])O[C@@H]1COP(=O)([O-])O[C@H]1[C@@H](O)[C@H]([*])O[C@@H]1COP(=O)([O-])O[*]

The same reaction in each source database:
- ModelSEED: S-Adenosyl-L-methionine + tRNA-Holder = S-Adenosyl-homocysteine + tRNA containing N1-methyladenine

Names: S-adenosyl-L-methionine:tRNA (adenine-N1-)-methyltransferase; 1-methyladenine transfer RNA methyltransferase; S-adenosyl-L-methionine:tRNA (adenine-1-N-)-methyltransferase; TRNA-ADENINE-N1--METHYLTRANSFERASE-RXN.c; adenine-1-methylase; tRNA (adenine-N1-)-methyltransferase; transfer RNA (adenine-1) methyltransferase; transfer ribonucleate adenine 1-methyltransferase
EC numbers: 2.1.1.36 (Transferred entry: 2.1.1.217, 2.1.1.218, 2.1.1.219 and 2.1.1.220)
Source identifiers: ModelSEED rxn29927
MetaNetX MNXR179098
